Pathway figure: Intestinal strictures in Crohn’s disease: a 2021 update
Paper: Intestinal strictures in Crohn’s disease: a 2021 update. Xiaoxuan Lin, et al. Therap Adv Gastroenterol. 2022;15:17562848221104951. PMC9218441, F1
Possible Homo sapiens genes, matched automatically to the figure's text: WARS1, CD36, FAT1, TPSAB1, TPSB2, TPSD1, TPSG1, ARG2, VDR, CYP27B1, SERPINA2, SERPINA1, SPACA9, SPG21, ITK, SLC22A3, FNTA, FNTB, MTCO2P12

Caption: Schematic diagram of novel mechanisms of intestinal stricture in 2021. NOD2 mutations caused dysregulated homeostasis of activated fibroblasts and macrophages. Tryptase released from MCs, VDR deficiency in epithelial cells, AGR2 secreted by epithelial cells under ER stress, and acidic pH facilitated differentiation of fibroblasts into myofibroblasts. VDR deficiency in epithelial cells also contributed to EMT. Bacteroides fragilis colonization and the increasement of circulating bone marrow-derived fibrocytes were correlated with fibrosis formation. FN which is secreted by HIMC mediated the migration of preadipocytes via the FN/α5β1 integrin signaling pathway, thus contributing to the formation of CrF.AGR2, anterior gradient protein 2 homolog; CrF, creeping fat; ECM, extracellular matrix; EMT, epithelial-to-mesenchymal transition; ER stress, endoplasmic reticulum stress; FN, fibronectin; HIMC, human intestinal muscle cells; MCs, mast cells; NOD2, nucleotide-binding oligomerization domain 2; VDR, vitamin D receptor.
